SMC5 (SGD:S000005394)
GO-CAM causal activity model. Organism: Saccharomyces cerevisiae S288C.

Annotated activities:
- SMC5 has ATP hydrolysis activity [PMID 21293191]
- SMC5 has damaged DNA binding [PMID 16793545]
- SMC5 has microtubule binding; occurs in pericentric heterochromatin; part of chromatin organization [PMID 42597752]
- SMC5 has microtubule binding; part of microtubule bundle formation [PMID 25135640]
- SMC5 acts in resolution of DNA recombination intermediates [PMID 20159973]
- SMC5 acts in DNA repair [PMID 11927594, PMID 15738391]
- SMC5 acts in recombinational repair [PMID 19995966]
- SMC5 acts in chromosome separation [PMID 15793567]
- SMC5 has single-stranded DNA binding [PMID 21293191]
Other statements:
- SMC5 (contributes to SUMO transferase activity (input YKU70; input SMC5)) [PMID 15738391]
- SMC5 (located in condensed nuclear chromosome (existence overlaps meiotic prophase I)) [PMID 21731634]
- SMC5 (located in nucleus) [PMID 11927594]
- SMC5 (part of Smc5-Smc6 complex) [PMID 15738391]